Relations of Homo sapiens UGT2B11 in Comparative Toxicogenomics Database, through Pathway Commons

UGT2B11 controls consumption of 1-naphthol [PMID 8333863]; 2-aminophenol [PMID 8333863]; 4-hydroxyestrone [PMID 8333863]; 4-methylumbelliferone [PMID 8333863]; 4-nitrophenol [PMID 8333863]; biphenyl-4-ol [PMID 8333863]; estriol [PMID 8333863].
UGT2B11 is affected by 17beta-estradiol [PMID 25321415]; 2,3,7,8-tetrachlorodibenzodioxine [PMID 26238291]; 8-Br-cAMP [PMID 22079614]; N(alpha)-methyl-L-tryptophan [PMID 31054353]; N-Nitrosopyrrolidine [PMID 32234424]; O-methyleugenol [PMID 32234424]; aflatoxin B1 [PMID 27153756, 32234424]; beclomethasone [PMID 15370884]; benzo[a]pyrene [PMID 16269432]; bis(2-ethylhexyl) phthalate [PMID 31163220]; copper(II) sulfate [PMID 19549813]; obeticholic acid [PMID 27939613]; paracetamol [PMID 26690555]; phenobarbital [PMID 19084549, 19159669, 35881160]; silicon dioxide [PMID 25895662]; sodium arsenite [PMID 29301061]; urethane [PMID 28818685]; valproic acid [PMID 29154799].